MDM2 regulates RB levels during genotoxic stress.
Source: Biofactoid, through Pathway Commons. Organism: Homo sapiens.
The pairs below are inferred automatically from reactions and complexes. Any citations are for those, not for the pair itself.

Relations between its molecules:
MDM2 controls expression of RB1.

Genes (2): MDM2, RB1